L-Isoleucine_biomass (cpd29807) in ModelSEED biochemistry

Formed in:
- L-Isoleucyl-tRNA(Ile) <=> tRNA(Ile) + L-Isoleucine_biomass (rxn31123)
- L-Isoleucine <=> L-Isoleucine_biomass (rxn34284)